sodium arsenite (part 10 of 17)
Rattus norvegicus, Comparative Toxicogenomics Database, MeSH C017947

- sodium arsenite affects glucose homeostasis, in Plasma (PMID 18809455, 24620584)
- 3,4-dihydroxyphenylethanol inhibits the reaction [sodium arsenite results in decreased glutathione biosynthetic process], in Brain (PMID 29497947)
- Acetylcarnitine inhibits the reaction [sodium arsenite results in decreased glutathione biosynthetic process], in Liver (PMID 29278859)
- Atorvastatin inhibits the reaction [sodium arsenite results in decreased glutathione biosynthetic process], in Aorta (PMID 25218292)
- Centella asiatica extract promotes the reaction [sodium arsenite results in decreased glutathione biosynthetic process], in Liver (PMID 16389662)
- coenzyme Q10 inhibits the reaction [sodium arsenite results in decreased glutathione biosynthetic process], in Heart (PMID 27174133)
- Curcumin analog inhibits the reaction [sodium arsenite results in decreased glutathione biosynthetic process], in Liver (PMID 24347089)
- Curcumin inhibits the reaction [sodium arsenite results in decreased glutathione biosynthetic process], in Liver (PMID 24347089)
- ebselen inhibits the reaction [sodium arsenite results in decreased glutathione biosynthetic process], in Kidney (PMID 30558456)
- Ellagic Acid inhibits the reaction [sodium arsenite results in decreased glutathione biosynthetic process], in Liver (PMID 29935397)
- Ellagic Acid inhibits the reaction [sodium arsenite results in decreased glutathione biosynthetic process], in Kidney (PMID 29935397)
- Ellagic Acid inhibits the reaction [sodium arsenite results in decreased glutathione biosynthetic process], in Brain (PMID 29455002)
- Ellagic Acid inhibits the reaction [sodium arsenite results in decreased glutathione biosynthetic process], in Testis (PMID 29864931)
- Gallic Acid inhibits the reaction [sodium arsenite results in decreased glutathione biosynthetic process], in Heart (PMID 30472295)
- Gallic Acid inhibits the reaction [sodium arsenite results in decreased glutathione biosynthetic process], in Spleen (PMID 30472295)
- Lithium Carbonate promotes the reaction [sodium arsenite results in decreased glutathione biosynthetic process], in Erythrocytes (PMID 28988373)
- naringin inhibits the reaction [sodium arsenite results in decreased glutathione biosynthetic process], in Heart (PMID 27174133)
- sodium arsenite affects the reaction [Dichlorvos results in increased glutathione biosynthetic process], in Erythrocytes (PMID 25895260)
- sodium arsenite promotes the reaction [Lithium Carbonate results in decreased glutathione biosynthetic process], in Erythrocytes (PMID 28988373)
- sodium arsenite results in decreased glutathione biosynthetic process, in Aorta (PMID 25218292)
- sodium arsenite results in decreased glutathione biosynthetic process, in Plasma (PMID 25869292)
- sodium arsenite results in decreased glutathione biosynthetic process, in Liver (PMID 16389662, 24347089, 25625412)
- sodium arsenite results in decreased glutathione biosynthetic process, in Erythrocytes (PMID 28988373)
- sodium arsenite results in decreased glutathione biosynthetic process, in Testis (PMID 26439596, 29864931)
- sodium arsenite results in decreased glutathione biosynthetic process, in Heart (PMID 27174133, 30472295)
- sodium arsenite results in decreased glutathione biosynthetic process, in Blood (PMID 16389662)
- sodium arsenite results in decreased glutathione biosynthetic process, in Kidney (PMID 16389662, 30558456)
- sodium arsenite results in decreased glutathione biosynthetic process, in Spleen (PMID 30472295)
- sodium arsenite results in decreased glutathione biosynthetic process, in Brain (PMID 29455002, 29497947)
- sodium arsenite results in increased glutathione biosynthetic process, in Erythrocytes (PMID 29657918)
- Telmisartan inhibits the reaction [sodium arsenite results in decreased glutathione biosynthetic process], in Testis (PMID 26439596)
- tetrahydrocurcumin inhibits the reaction [sodium arsenite results in decreased glutathione biosynthetic process], in Plasma (PMID 25869292)
- thymoquinone inhibits the reaction [sodium arsenite results in decreased glutathione biosynthetic process], in Kidney (PMID 30558456)
- Acetylcarnitine inhibits the reaction [sodium arsenite results in decreased glutathione derivative biosynthetic process], in Liver (PMID 26349760)
- Acetylcarnitine inhibits the reaction [sodium arsenite results in decreased glutathione derivative biosynthetic process], in Kidney (PMID 26349760)
- Acetylcarnitine inhibits the reaction [sodium arsenite results in decreased glutathione derivative biosynthetic process], in Myocardium (PMID 26349760)
- Acetylcarnitine inhibits the reaction [sodium arsenite results in decreased glutathione derivative biosynthetic process], in Lung (PMID 26349760)
- Acetylcarnitine inhibits the reaction [sodium arsenite results in decreased glutathione derivative biosynthetic process], in Brain (PMID 26349760)
- Acetylcarnitine inhibits the reaction [sodium arsenite results in decreased glutathione derivative biosynthetic process], in Plasma (PMID 26349760)
- sodium arsenite results in decreased glutathione derivative biosynthetic process, in Liver (PMID 26349760)
- sodium arsenite results in decreased glutathione derivative biosynthetic process, in Kidney (PMID 26349760)
- sodium arsenite results in decreased glutathione derivative biosynthetic process, in Myocardium (PMID 26349760)
- sodium arsenite results in decreased glutathione derivative biosynthetic process, in Lung (PMID 26349760)
- sodium arsenite results in decreased glutathione derivative biosynthetic process, in Brain (PMID 26349760)
- sodium arsenite results in decreased glutathione derivative biosynthetic process, in Plasma (PMID 26349760)
- sodium arsenite results in increased glutathione derivative biosynthetic process, in Heart (PMID 28366046)
- Ascorbic Acid inhibits the reaction [sodium arsenite affects glutathione metabolic process], in Heart (PMID 23194016)
- Bosentan inhibits the reaction [[[sodium arsenite results in increased abundance of Arsenic] which affects glutathione metabolic process] which results in decreased abundance of Glutathione], in Kidney (PMID 33026618)
- Bosentan inhibits the reaction [[[sodium arsenite results in increased abundance of Arsenic] which affects glutathione metabolic process] which results in decreased abundance of Glutathione], in Liver (PMID 33026618)
- Buthionine Sulfoximine inhibits the reaction [[[sodium arsenite results in increased abundance of arsenite] which affects glutathione metabolic process] which results in increased abundance of Glutathione], in Neural Stem Cells (PMID 31272005)
- Butyric Acid inhibits the reaction [sodium arsenite affects glutathione metabolic process], in Brain (PMID 23921152)
- Butyric Acid inhibits the reaction [[sodium arsenite affects glutathione metabolic process] which results in decreased abundance of Glutathione], in Brain (PMID 23921152)
- carvacrol inhibits the reaction [[sodium arsenite affects glutathione metabolic process] which results in increased abundance of Glutathione], in Liver (PMID 39318027)
- Dimercaprol inhibits the reaction [sodium arsenite affects glutathione metabolic process], in Brain (PMID 23921152)
- Dimercaprol inhibits the reaction [[sodium arsenite affects glutathione metabolic process] which results in decreased abundance of Glutathione], in Brain (PMID 23921152)
- eleostearic acid inhibits the reaction [sodium arsenite affects glutathione metabolic process], in Liver (PMID 20851731)
- eleostearic acid inhibits the reaction [sodium arsenite affects glutathione metabolic process], in Plasma (PMID 20851731)
- eleostearic acid inhibits the reaction [sodium arsenite affects glutathione metabolic process], in Erythrocytes (PMID 20851731)
- eleostearic acid inhibits the reaction [sodium arsenite affects glutathione metabolic process], in Kidney (PMID 23422533)
- eleostearic acid inhibits the reaction [[sodium arsenite affects glutathione metabolic process] which results in decreased abundance of Glutathione], in Kidney (PMID 23422533)
- Hesperidin inhibits the reaction [[sodium arsenite affects glutathione metabolic process] which results in decreased abundance of Glutathione], in Liver (PMID 30066062)
- Hesperidin inhibits the reaction [[sodium arsenite affects glutathione metabolic process] which results in decreased abundance of Glutathione], in Kidney (PMID 30066062)
- [lead chloride co-treated with Cadmium Chloride co-treated with Mercuric Chloride co-treated with sodium arsenite] affects glutathione metabolic process, in Cerebral Cortex (PMID 36646412)
- [lead chloride co-treated with Cadmium Chloride co-treated with Mercuric Chloride co-treated with sodium arsenite] affects glutathione metabolic process, in Cerebellum (PMID 36646412)
- [[lead chloride co-treated with Cadmium Chloride co-treated with Mercuric Chloride co-treated with sodium arsenite] affects glutathione metabolic process] which results in decreased abundance of Glutathione, in Cerebral Cortex (PMID 36646412)
- [[lead chloride co-treated with Cadmium Chloride co-treated with Mercuric Chloride co-treated with sodium arsenite] affects glutathione metabolic process] which results in decreased abundance of Glutathione, in Cerebellum (PMID 36646412)
- Melatonin inhibits the reaction [sodium arsenite affects glutathione metabolic process], in Liver (PMID 16931443)
- Melatonin inhibits the reaction [sodium arsenite affects glutathione metabolic process], in Kidney (PMID 16931443)
- Melatonin inhibits the reaction [[[sodium arsenite results in increased abundance of Arsenic] which affects glutathione metabolic process] which results in decreased abundance of Glutathione], in Aorta (PMID 35598369)
- monoisoamyl-2,3-dimercaptosuccinate inhibits the reaction [[sodium arsenite affects glutathione metabolic process] which results in decreased abundance of Glutathione], in Serum (PMID 32474354)
- monoisoamyl-2,3-dimercaptosuccinate inhibits the reaction [[sodium arsenite affects glutathione metabolic process] which results in decreased abundance of Glutathione], in Urinary Bladder (PMID 32474354)
- monoisoamyl-2,3-dimercaptosuccinate inhibits the reaction [[sodium arsenite affects glutathione metabolic process] which results in decreased abundance of Glutathione], in Urinary Bladder, Cell Line, Tumor (PMID 32474354)
- p-coumaric acid inhibits the reaction [sodium arsenite affects glutathione metabolic process], in Heart (PMID 23194016)
- pimagedine inhibits the reaction [sodium arsenite affects glutathione metabolic process], in Brain (PMID 23921152)
- pimagedine inhibits the reaction [[sodium arsenite affects glutathione metabolic process] which results in decreased abundance of Glutathione], in Brain (PMID 23921152)
- punicic acid inhibits the reaction [sodium arsenite affects glutathione metabolic process], in Plasma (PMID 20851731)
- punicic acid inhibits the reaction [sodium arsenite affects glutathione metabolic process], in Liver (PMID 20851731)
- punicic acid inhibits the reaction [sodium arsenite affects glutathione metabolic process], in Erythrocytes (PMID 20851731)
- punicic acid inhibits the reaction [sodium arsenite affects glutathione metabolic process], in Kidney (PMID 23422533)
- punicic acid inhibits the reaction [[sodium arsenite affects glutathione metabolic process] which results in decreased abundance of Glutathione], in Kidney (PMID 23422533)
- sodium arsenite affects glutathione metabolic process, in Heart (PMID 23194016)
- sodium arsenite affects glutathione metabolic process, in Liver (PMID 10996542, 16931443, 20851731)
- sodium arsenite affects glutathione metabolic process, in Plasma (PMID 20851731)
- sodium arsenite affects glutathione metabolic process, in Erythrocytes (PMID 20851731, 20946910)
- sodium arsenite affects glutathione metabolic process, in Pancreas (PMID 16111841, 24620584)
- sodium arsenite affects glutathione metabolic process, in Kidney (PMID 16931443, 19672740, 23422533)
- sodium arsenite affects glutathione metabolic process, in Corpus Striatum (PMID 25179238)
- sodium arsenite affects glutathione metabolic process, in Brain (PMID 22614922, 23921152)
- sodium arsenite affects glutathione metabolic process, in Frontal Lobe (PMID 24517892)
- sodium arsenite affects glutathione metabolic process, in Hippocampus (PMID 21158692, 24517892)
- sodium arsenite affects glutathione metabolic process, in Blood (PMID 22614922)
- sodium arsenite affects glutathione metabolic process, in Testis (PMID 29214690, 35259467)
- sodium arsenite affects glutathione metabolic process, in Epididymis (PMID 29214690)
- sodium arsenite affects glutathione metabolic process, in Serum (PMID 32474354)
- sodium arsenite affects glutathione metabolic process, in Urinary Bladder (PMID 32474354)
- sodium arsenite affects glutathione metabolic process, in Urinary Bladder, Cell Line, Tumor (PMID 32474354)
- [sodium arsenite affects glutathione metabolic process] which results in decreased abundance of Glutathione, in Corpus Striatum (PMID 25179238)
- [sodium arsenite affects glutathione metabolic process] which results in decreased abundance of Glutathione, in Brain (PMID 22614922, 23921152)
- [sodium arsenite affects glutathione metabolic process] which results in decreased abundance of Glutathione, in Liver (PMID 22614922, 30066062, 32593899)
- [sodium arsenite affects glutathione metabolic process] which results in decreased abundance of Glutathione, in Kidney (PMID 23422533, 30066062)
- [sodium arsenite affects glutathione metabolic process] which results in decreased abundance of Glutathione, in Frontal Lobe (PMID 24517892)
- [sodium arsenite affects glutathione metabolic process] which results in decreased abundance of Glutathione, in Hippocampus (PMID 21158692, 24517892)
- [sodium arsenite affects glutathione metabolic process] which results in decreased abundance of Glutathione, in Blood (PMID 22614922)
- [sodium arsenite affects glutathione metabolic process] which results in decreased abundance of Glutathione, in Erythrocytes (PMID 20946910)
- [sodium arsenite affects glutathione metabolic process] which results in decreased abundance of Glutathione, in Testis (PMID 29214690, 35259467)
- [sodium arsenite affects glutathione metabolic process] which results in decreased abundance of Glutathione, in Epididymis (PMID 29214690)
- [sodium arsenite affects glutathione metabolic process] which results in decreased abundance of Glutathione, in Serum (PMID 32474354)
- [sodium arsenite affects glutathione metabolic process] which results in decreased abundance of Glutathione, in Urinary Bladder (PMID 32474354)
- [sodium arsenite affects glutathione metabolic process] which results in decreased abundance of Glutathione, in Urinary Bladder, Cell Line, Tumor (PMID 32474354)
- [sodium arsenite affects glutathione metabolic process] which results in increased abundance of Glutathione, in Liver (PMID 39318027)
- sodium arsenite promotes the reaction [[Galactose affects glutathione metabolic process] which results in decreased abundance of Glutathione], in Testis (PMID 35259467)
- sodium arsenite results in decreased glutathione metabolic process, in Liver (PMID 23603382)
- sodium arsenite results in decreased glutathione metabolic process, in Blood (PMID 24970117)
- sodium arsenite results in decreased glutathione metabolic process, in Tissues (PMID 24970117)
- sodium arsenite results in decreased glutathione metabolic process, in Heart (PMID 28366046)
- sodium arsenite results in decreased glutathione metabolic process, in Kidney (PMID 28366046)
- [sodium arsenite results in decreased glutathione metabolic process] which results in decreased abundance of Glutathione, in Heart (PMID 28366046)
- [sodium arsenite results in decreased glutathione metabolic process] which results in decreased abundance of Glutathione, in Kidney (PMID 28366046)
- [sodium arsenite results in increased abundance of Arsenic] which affects glutathione metabolic process, in Kidney (PMID 33026618, 36822304)
- [sodium arsenite results in increased abundance of Arsenic] which affects glutathione metabolic process, in Heart (PMID 31584213, 37906532)
- [sodium arsenite results in increased abundance of Arsenic] which affects glutathione metabolic process, in Brain (PMID 35307918)
- [sodium arsenite results in increased abundance of Arsenic] which affects glutathione metabolic process, in Aorta (PMID 35598369)
- [[sodium arsenite results in increased abundance of Arsenic] which affects glutathione metabolic process] which results in decreased abundance of Glutathione, in Liver (PMID 33026618)
- [[sodium arsenite results in increased abundance of Arsenic] which affects glutathione metabolic process] which results in decreased abundance of Glutathione, in Kidney (PMID 33026618, 36822304)
- [[sodium arsenite results in increased abundance of Arsenic] which affects glutathione metabolic process] which results in decreased abundance of Glutathione, in Heart (PMID 31584213, 37906532)
- [[sodium arsenite results in increased abundance of Arsenic] which affects glutathione metabolic process] which results in decreased abundance of Glutathione, in Brain (PMID 35307918)
- [[sodium arsenite results in increased abundance of Arsenic] which affects glutathione metabolic process] which results in decreased abundance of Glutathione, in Aorta (PMID 35598369)
- [sodium arsenite results in increased abundance of arsenite] which affects glutathione metabolic process, in Neural Stem Cells (PMID 31272005)
- [[sodium arsenite results in increased abundance of arsenite] which affects glutathione metabolic process] which results in increased abundance of Glutathione, in Neural Stem Cells (PMID 31272005)
- Sodium Selenite inhibits the reaction [[[lead chloride co-treated with Cadmium Chloride co-treated with Mercuric Chloride co-treated with sodium arsenite] affects glutathione metabolic process] which results in decreased abundance of Glutathione], in Cerebral Cortex (PMID 36646412)
- Sodium Selenite inhibits the reaction [[[lead chloride co-treated with Cadmium Chloride co-treated with Mercuric Chloride co-treated with sodium arsenite] affects glutathione metabolic process] which results in decreased abundance of Glutathione], in Cerebellum (PMID 36646412)
- Sodium Selenite inhibits the reaction [sodium arsenite results in decreased glutathione metabolic process], in Liver (PMID 23603382)
- sulforaphane inhibits the reaction [[[sodium arsenite results in increased abundance of Arsenic] which affects glutathione metabolic process] which results in decreased abundance of Glutathione], in Heart (PMID 37906532)
- Taurine inhibits the reaction [sodium arsenite affects glutathione metabolic process], in Kidney (PMID 19672740)
- Thioctic Acid inhibits the reaction [sodium arsenite affects glutathione metabolic process], in Testis (PMID 29214690)
- Thioctic Acid inhibits the reaction [sodium arsenite affects glutathione metabolic process], in Epididymis (PMID 29214690)
- Thioctic Acid inhibits the reaction [[sodium arsenite affects glutathione metabolic process] which results in decreased abundance of Glutathione], in Testis (PMID 29214690)
- Thioctic Acid inhibits the reaction [[sodium arsenite affects glutathione metabolic process] which results in decreased abundance of Glutathione], in Epididymis (PMID 29214690)
- Thioctic Acid inhibits the reaction [[sodium arsenite affects glutathione metabolic process] which results in decreased abundance of Glutathione], in Hippocampus (PMID 21158692)
- [zinc chloride co-treated with Sodium Selenite] inhibits the reaction [[[lead chloride co-treated with Cadmium Chloride co-treated with Mercuric Chloride co-treated with sodium arsenite] affects glutathione metabolic process] which results in decreased abundance of Glutathione], in Cerebral Cortex (PMID 36646412)
- [zinc chloride co-treated with Sodium Selenite] inhibits the reaction [[[lead chloride co-treated with Cadmium Chloride co-treated with Mercuric Chloride co-treated with sodium arsenite] affects glutathione metabolic process] which results in decreased abundance of Glutathione], in Cerebellum (PMID 36646412)
- zingerone inhibits the reaction [[[sodium arsenite results in increased abundance of Arsenic] which affects glutathione metabolic process] which results in decreased abundance of Glutathione], in Kidney (PMID 36822304)
- Acetylcysteine inhibits the reaction [[sodium arsenite results in increased abundance of Arsenic] which results in decreased glutathione peroxidase activity], in Uterus (PMID 32402895)
- Acetylcysteine inhibits the reaction [[sodium arsenite results in increased abundance of Arsenic] which results in decreased glutathione peroxidase activity], in Ovary (PMID 32402895)
- Atorvastatin inhibits the reaction [sodium arsenite results in decreased glutathione peroxidase activity], in Aorta (PMID 25218292)
- Calcium affects the reaction [sodium arsenite results in decreased glutathione peroxidase activity], in Cerebral Cortex (PMID 24184500)
- Calcium affects the reaction [sodium arsenite results in decreased glutathione peroxidase activity], in Cerebellum (PMID 24184500)
- Calcium affects the reaction [sodium arsenite results in decreased glutathione peroxidase activity], in Hippocampus (PMID 24184500)
- [Calcium co-treated with Zinc] affects the reaction [monoisoamyl-2,3-dimercaptosuccinate affects the reaction [sodium arsenite results in decreased glutathione peroxidase activity]], in Cerebral Cortex (PMID 24184500)
- [Calcium co-treated with Zinc] affects the reaction [monoisoamyl-2,3-dimercaptosuccinate affects the reaction [sodium arsenite results in decreased glutathione peroxidase activity]], in Cerebellum (PMID 24184500)
- [Calcium co-treated with Zinc] affects the reaction [monoisoamyl-2,3-dimercaptosuccinate affects the reaction [sodium arsenite results in decreased glutathione peroxidase activity]], in Hippocampus (PMID 24184500)
- [Calcium co-treated with Zinc] affects the reaction [sodium arsenite results in decreased glutathione peroxidase activity], in Cerebral Cortex (PMID 24184500)
- [Calcium co-treated with Zinc] affects the reaction [sodium arsenite results in decreased glutathione peroxidase activity], in Cerebellum (PMID 24184500)
- [Calcium co-treated with Zinc] affects the reaction [sodium arsenite results in decreased glutathione peroxidase activity], in Hippocampus (PMID 24184500)
- carvacrol inhibits the reaction [sodium arsenite results in decreased glutathione peroxidase activity], in Liver (PMID 39318027)
- Curcumin analog inhibits the reaction [sodium arsenite results in decreased glutathione peroxidase activity], in Liver (PMID 24347089)
- Curcumin inhibits the reaction [sodium arsenite results in decreased glutathione peroxidase activity], in Liver (PMID 24347089)
- ebselen inhibits the reaction [sodium arsenite results in decreased glutathione peroxidase activity], in Kidney (PMID 30558456)
- Ellagic Acid inhibits the reaction [sodium arsenite results in decreased glutathione peroxidase activity], in Brain (PMID 29455002)
- Ellagic Acid inhibits the reaction [sodium arsenite results in decreased glutathione peroxidase activity], in Testis (PMID 29864931)
- ferulic acid inhibits the reaction [[sodium arsenite results in increased abundance of Arsenic] which results in decreased glutathione peroxidase activity], in Heart (PMID 31584213)
- Gallic Acid inhibits the reaction [sodium arsenite results in decreased glutathione peroxidase activity], in Heart (PMID 30472295)
- Gallic Acid inhibits the reaction [sodium arsenite results in decreased glutathione peroxidase activity], in Spleen (PMID 30472295)
- Hesperidin inhibits the reaction [sodium arsenite results in decreased glutathione peroxidase activity], in Liver (PMID 30066062)
- Hesperidin inhibits the reaction [sodium arsenite results in decreased glutathione peroxidase activity], in Kidney (PMID 30066062)
- lead acetate promotes the reaction [sodium arsenite results in decreased glutathione peroxidase activity], in Brain (PMID 23906897)
- lead acetate promotes the reaction [sodium arsenite results in decreased glutathione peroxidase activity], in Testis (PMID 30510688)
- lead acetate promotes the reaction [sodium arsenite results in decreased glutathione peroxidase activity], in Epididymis (PMID 30510688)
- monoisoamyl-2,3-dimercaptosuccinate affects the reaction [sodium arsenite results in decreased glutathione peroxidase activity], in Cerebral Cortex (PMID 24184500)
- monoisoamyl-2,3-dimercaptosuccinate affects the reaction [sodium arsenite results in decreased glutathione peroxidase activity], in Cerebellum (PMID 24184500)
- monoisoamyl-2,3-dimercaptosuccinate affects the reaction [sodium arsenite results in decreased glutathione peroxidase activity], in Hippocampus (PMID 24184500)
- monoisoamyl-2,3-dimercaptosuccinate inhibits the reaction [lead acetate promotes the reaction [sodium arsenite results in decreased glutathione peroxidase activity]], in Brain (PMID 23906897)
- monoisoamyl-2,3-dimercaptosuccinate inhibits the reaction [sodium arsenite promotes the reaction [lead acetate results in decreased glutathione peroxidase activity]], in Brain (PMID 23906897)
- monoisoamyl-2,3-dimercaptosuccinate inhibits the reaction [sodium arsenite results in decreased glutathione peroxidase activity], in Brain (PMID 23906897)
- Plant Extracts inhibits the reaction [sodium arsenite results in decreased glutathione peroxidase activity], in Liver (PMID 29736388)
- Polysaccharides inhibits the reaction [sodium arsenite results in decreased glutathione peroxidase activity], in Ovary (PMID 31163222)
- Polysaccharides inhibits the reaction [sodium arsenite results in decreased glutathione peroxidase activity], in Uterus (PMID 31163222)
- [sodium arsenite co-treated with Dichlorvos] results in decreased glutathione peroxidase activity, in Erythrocytes (PMID 25895260)
- sodium arsenite promotes the reaction [lead acetate results in decreased glutathione peroxidase activity], in Brain (PMID 23906897)
- sodium arsenite promotes the reaction [lead acetate results in decreased glutathione peroxidase activity], in Testis (PMID 30510688)
- sodium arsenite promotes the reaction [lead acetate results in decreased glutathione peroxidase activity], in Epididymis (PMID 30510688)
- sodium arsenite results in decreased glutathione peroxidase activity, in Brain (PMID 23906897, 29455002)
- sodium arsenite results in decreased glutathione peroxidase activity, in Aorta (PMID 25218292)
- sodium arsenite results in decreased glutathione peroxidase activity, in Liver (PMID 24347089, 25869292, 29736388)
- sodium arsenite results in decreased glutathione peroxidase activity, in Spleen (PMID 30472295)
- sodium arsenite results in decreased glutathione peroxidase activity, in Cerebral Cortex (PMID 24184500)
- sodium arsenite results in decreased glutathione peroxidase activity, in Cerebellum (PMID 24184500)
- sodium arsenite results in decreased glutathione peroxidase activity, in Hippocampus (PMID 24184500)
- sodium arsenite results in decreased glutathione peroxidase activity, in Heart (PMID 30472295)
- sodium arsenite results in decreased glutathione peroxidase activity, in Kidney (PMID 30066062, 30558456)
- sodium arsenite results in decreased glutathione peroxidase activity, in Erythrocytes (PMID 28988373)
- sodium arsenite results in decreased glutathione peroxidase activity, in Ovary (PMID 30151564, 31163222)
- sodium arsenite results in decreased glutathione peroxidase activity, in Testis (PMID 29864931, 30510688)
- sodium arsenite results in decreased glutathione peroxidase activity, in Epididymis (PMID 30510688)
- sodium arsenite results in decreased glutathione peroxidase activity, in Uterus (PMID 31163222)
- [sodium arsenite results in increased abundance of Arsenic] which results in decreased glutathione peroxidase activity, in Testis (PMID 33127376)
- [sodium arsenite results in increased abundance of Arsenic] which results in decreased glutathione peroxidase activity, in Uterus (PMID 32402895)
- [sodium arsenite results in increased abundance of Arsenic] which results in decreased glutathione peroxidase activity, in Ovary (PMID 32402895)
- [sodium arsenite results in increased abundance of Arsenic] which results in decreased glutathione peroxidase activity, in Heart (PMID 31584213, 37906532)
- [sodium arsenite results in increased abundance of Arsenic] which results in decreased glutathione peroxidase activity, in Kidney (PMID 36822304)
- sodium arsenite results in increased glutathione peroxidase activity, in Liver (PMID 29657918)
- sodium arsenite results in increased glutathione peroxidase activity, in Erythrocytes (PMID 29657918)
- Succimer inhibits the reaction [sodium arsenite results in decreased glutathione peroxidase activity], in Ovary (PMID 31163222)
- Succimer inhibits the reaction [sodium arsenite results in decreased glutathione peroxidase activity], in Uterus (PMID 31163222)
- Succimer inhibits the reaction [[sodium arsenite results in increased abundance of Arsenic] which results in decreased glutathione peroxidase activity], in Uterus (PMID 32402895)
- Succimer inhibits the reaction [[sodium arsenite results in increased abundance of Arsenic] which results in decreased glutathione peroxidase activity], in Ovary (PMID 32402895)
- sulforaphane inhibits the reaction [[sodium arsenite results in increased abundance of Arsenic] which results in decreased glutathione peroxidase activity], in Heart (PMID 37906532)
- tetrahydrocurcumin inhibits the reaction [sodium arsenite results in decreased glutathione peroxidase activity], in Liver (PMID 25869292)
